# Triosephosphate isomerase (gene TPI, UniProt Q7KQM0, HMDBP13013); also called TIM, Triose-phosphate isomerase

Organism: Plasmodium falciparum 3D7
EC: 5.3.1.1
Domains: TIM (PF00121)

## Reactions
Glyceraldehyde 3-phosphate = Dihydroxyacetone phosphate (experimental data; R01015)

## Pathways
Biosynthesis of amino acids (map01230); Biosynthesis of secondary metabolites (map01110); Carbon metabolism (map01200); Fructose and mannose metabolism (map00051); gluconeogenesis; glycolysis; Glycolysis / Gluconeogenesis (map00010); Inositol phosphate metabolism (map00562)

## Gene Ontology
Biological process: pentose-phosphate shunt; gluconeogenesis; fatty acid biosynthetic process; glycolysis; glycerol catabolic process; glyceraldehyde-3-phosphate biosynthetic process
Cellular component: cytosol
Molecular function: triose-phosphate isomerase activity

## References
PMID 12368864